Salb-GEM: Sulfur metabolism
Organism: Streptomyces albus J1074
4 reactions and 7 genes.
The model file names no subsystems; reactions are grouped by the subsystem or pathway that their identifiers have in BiGG, VMH, KEGG or MetaCyc, so a group may be only a fragment of its pathway.

- H2O + 1-O-[2-(Acetylamino)-2-deoxy-alpha-D-glucopyranosyl]-D-myo-Inositol <=> Acetate + 1-O-(2-Amino-2-deoxy-alpha-D-glucopyranosyl)-1D-myo-inositol in the cytoplasm. 1L-myo-inositol 2-Acetamido-2-deoxy-D-glucopyranoside deacetylase (EC 3.5.1.103), encoded by XNR_1686 or XNR_4046. Included by getModelFromHomology
- Acetyl-CoA + 1-O-[2-(L-Cysteinamido)-2-deoxy-alpha-D-glucopyranosyl]-1D-myo-inositol <=> CoA + mycothiol (reduced) in the cytoplasm. mycothiol synthase (EC 2.3.1.189), encoded by XNR_3309. Included by getModelFromHomology
- Reduced FMN + O2 + Methanesulfonic acid <=> Formaldehyde + FMN + H2O + Sulfite in the cytoplasm. methanesulfonate,FMNH2:oxygen oxidoreductase (EC 1.14.14.34, 1.14.14.5), encoded by XNR_0168 or XNR_0825 or XNR_5803. Additional reactions based on new genes from KEGG
- 5 H+ + 3 NADPH + Sulfite => 3 H2O + Hydrogen sulfide + 3 NADP+ in the cytoplasm. sulfite reductase (NADPH2) (EC 1.8.1.2), encoded by XNR_0710. Included by getModelFromHomology

Genes: XNR_1686, XNR_4046, XNR_3309, XNR_0710, XNR_0168, XNR_0825, XNR_5803